L-methionine biosynthesis via salvage pathway in Aspergillus fischeri (strain ATCC 1020 / DSM 3700 / CBS 544.65 / FGSC A1164 / JCM 1740 / NRRL 181 / WB 181) (Neosartorya fischeri)

Class: Amino-acid biosynthesis

Sub-pathway: L-methionine from S-methyl-5-thio-alpha-D-ribose 1-phosphate
Step 1 of 6: Methylthioribose-1-phosphate isomerase, gene mri1, UniProt A1CY38, EC 5.3.1.23
  5-(methylsulfanyl)-alpha-D-ribose 1-phosphate = 5-(methylsulfanyl)-D-ribulose 1-phosphate [RHEA:19989]
  Location: Cytoplasm. Nucleus
  Function: Catalyzes the interconversion of methylthioribose-1-phosphate (MTR-1-P) into methylthioribulose-1-phosphate (MTRu-1-P).
  Evidence for the pathway: by sequence model
Step 2 of 6: Methylthioribulose-1-phosphate dehydratase, gene mde1, UniProt A1CW59, EC 4.2.1.109
  5-(methylsulfanyl)-D-ribulose 1-phosphate = 5-methylsulfanyl-2,3-dioxopentyl phosphate + H2O [RHEA:15549]
  Cofactors: Zn(2+)
  Location: Cytoplasm
  Evidence for the pathway: by sequence model
